Pathway: Phenylpropanoid metabolism
Organism: Narcissus pseudonarcissus (Daffodil)

Class: Phenylpropanoid metabolism

Member: Hydroxycinnamoyltransferase, gene HCT, UniProt A0A2H5AIZ1, EC 2.3.1.-
  Function: Hydroxycinnamoyl transferase that catalyzes the transfer of an acyl from p-coumaryol-CoA to various acyl acceptors. Can use feruloyl-CoA and caffeoyl-CoA as acyl donors.
  Evidence for the pathway: curator inference (PMID:29229969)
